Acetyl-CoA biosynthesis in Caldicellulosiruptor saccharolyticus (strain ATCC 43494 / DSM 8903 / Tp8T 6331)

Class: Metabolic intermediate biosynthesis

Sub-pathway: acetyl-CoA from acetate
Step 1 of 2: Acetate kinase, gene ackA (Csac_2040), UniProt A4XL40, EC 2.7.2.1
  acetate + ATP = acetyl phosphate + ADP [RHEA:11352]
  Cofactors: Mg(2+), Mn(2+)
  Location: Cytoplasm
  Evidence for the pathway: by sequence model
